Candidate Homo sapiens genes, from OCR of the figure and alias matching: FLII, ELF3, GNAI2, CSNK2B, GNAI1, GNAT3, GNAT2, PRR3, GNAZ, GNAT1, CSNK2A2, TNFSF14, KRT20, PRR9, CSNK2A1, GNAO1, GNAI3

Caption: The detailed information on genes involved in the pathway of circadian rhythm. (A) The putative regulation network of circadian clock associated with flowering in sugar apple. Red arrow indicated depressing; and green arrow indicated activating. (B) The expression pattern of red light signaling pathway related genes during the flowering process. (C) The expression pattern of blue light signaling pathway related genes during the flowering process. (D) The expression pattern of two key flower development regulation genes during the flowering process. The different colors correspond to the log-transcription values of RPKM refer to each gene shown in the bar at the lower right corner of the figure.
Paper: Transcriptome Analysis and Identification of Genes Associated with Floral Transition and Flower Development in Sugar Apple (Annona squamosa L.). Kaidong Liu, et al. Front Plant Sci. 2016;7:1695. PMC5101194, Figure 6
Pathway figure: Detailed information on genes involved in the pathway of circadian rhythm
